GAGE
Organism: Homo sapiens
Source: UniProt family, family

Members (27):
GAGE1, GAGE10, GAGE12B, GAGE12F, GAGE12G, GAGE12H, GAGE12I, GAGE12J, GAGE13, GAGE2A, GAGE2B, GAGE2E, GAGE4, GAGE5, GAGE6, GAGE7, GAGE8, PAGE1, PAGE2, PAGE2B, PAGE3, PAGE4, PAGE5, XAGE1B, XAGE2, XAGE3, XAGE5